hydroxygenkwanin
Homo sapiens, Comparative Toxicogenomics Database, MeSH C051414

Hydroxygenkwanin results in decreased activity of protein:
- CYP1A2, CYP2C9 (PMID 34843882)

Effects on cell and tissue processes:
- hydroxygenkwanin affects xenobiotic metabolic process, in Microsomes, Liver (PMID 34843882)
- [hydroxygenkwanin affects xenobiotic metabolic process] which results in decreased metabolism of Phenacetin, in Microsomes, Liver (PMID 34843882)
- [hydroxygenkwanin affects xenobiotic metabolic process] which results in decreased metabolism of Tolbutamide, in Microsomes, Liver (PMID 34843882)
